CAP1P1 (Homo sapiens): relations recorded in Comparative Toxicogenomics Database
Gene-to-gene relations here were derived automatically, often by joining two papers through a shared chemical. They need not mean that one gene acts on the other.

CAP1P1 has its expression controlled by INS [PMID 28628672].
CAP1P1 is affected by 3-isobutyl-1-methyl-7H-xanthine [PMID 28628672]; bisphenol F [PMID 28628672]; dexamethasone [PMID 28628672]; indometacin [PMID 28628672].